Organism: Acidovorax sp. (strain JS42)

Sub-pathway: L-isoleucine from 2-oxobutanoate
Step 2 of 4: Ketol-acid reductoisomerase (NADP(+)), gene ilvC (Ajs_1771), UniProt A1W6T4, EC 1.1.1.86
  (2R)-2,3-dihydroxy-3-methylbutanoate + NADP(+) = (2S)-2-acetolactate + NADPH + H(+) [RHEA:22068]
  (2R,3R)-2,3-dihydroxy-3-methylpentanoate + NADP(+) = (S)-2-ethyl-2-hydroxy-3-oxobutanoate + NADPH + H(+) [RHEA:13493]
  Cofactors: Mg(2+)
  Evidence for the pathway: by sequence model

Pathway: L-isoleucine biosynthesis (amino-acid biosynthesis) in Acidovorax sp. (strain JS42).
